RHEA:44020: octadecanal + NAD(+) + H2O = octadecanoate + NADH + 2 H(+)

Left side:
- octadecanal: CHEBI:17034; formula C18H36O, charge 0; SMILES CCCCCCCCCCCCCCCCCC=O
- NAD(+) [NAD(1−)]: CHEBI:57540; formula C21H26N7O14P2, charge -1; SMILES NC(=O)c1ccc[n+]([C@@H]2O[C@H](COP(=O)([O-])OP(=O)([O-])OC[C@H]3O[C@@H](n4cnc5c(N)ncnc54)[C@H](O)[C@@H]3O)[C@@H](O)[C@H]2O)c1
- H2O [water]: CHEBI:15377; formula H2O, charge 0; SMILES O
Right side:
- octadecanoate: CHEBI:25629; formula C18H35O2, charge -1; SMILES CCCCCCCCCCCCCCCCCC(=O)[O-]
- NADH [NADH(2−)]: CHEBI:57945; formula C21H27N7O14P2, charge -2; SMILES NC(=O)C1=CN([C@@H]2O[C@H](COP(=O)([O-])OP(=O)([O-])OC[C@H]3O[C@@H](n4cnc5c(N)ncnc54)[C@H](O)[C@@H]3O)[C@@H](O)[C@H]2O)C=CC1
- 2 x H(+) [hydron]: CHEBI:15378; formula H, charge 1; SMILES [H+]
Reaction SMILES (left to right): CCCCCCCCCCCCCCCCCC=O.NC(=O)C1=CC=C[N+]([C@@H]2O[C@H](COP(=O)([O-])OP(=O)([O-])OC[C@H]3O[C@@H](N4C=NC5=C4N=CN=C5N)[C@H](O)[C@@H]3O)[C@@H](O)[C@H]2O)=C1.[H]O[H]>>CCCCCCCCCCCCCCCCCC(=O)[O-].NC(=O)C1=CN([C@@H]2O[C@H](COP(=O)([O-])OP(=O)([O-])OC[C@H]3O[C@@H](N4C=NC5=C4N=CN=C5N)[C@H](O)[C@@H]3O)[C@@H](O)[C@H]2O)C=CC1.[H+].[H+]
Status: approved, chemically balanced.
Gene Ontology function: GO:0050061 long-chain fatty aldehyde dehydrogenase (NAD+) activity
Specific form of: a long-chain fatty aldehyde + NAD(+) + H2O = a long-chain fatty acid + NADH + 2 H(+) (RHEA:10652)

Enzymes curated in Swiss-Prot (5 proteins, 5 organisms):
- Homo sapiens (Human): ALDH3A2, Aldehyde dehydrogenase family 3 member A2 (P51648; experimental; PMID:18035827, PMID:9662422)
- Macaca fascicularis (Crab-eating macaque) (Cynomolgus monkey): ALDH3A2, Aldehyde dehydrogenase family 3 member A2 (Q60HH8; by similarity)
- Mus musculus (Mouse): Aldh3a2, Aldehyde dehydrogenase family 3 member A2 (P47740; by similarity)
- Pongo abelii (Sumatran orangutan) (Pongo pygmaeus abelii): ALDH3A2, Aldehyde dehydrogenase family 3 member A2 (Q5RF60; by similarity)
- Rattus norvegicus (Rat): Aldh3a2, Aldehyde dehydrogenase family 3 member A2 (P30839; by similarity)

Literature: PMID:9662422, PMID:18035827
